NADP+ + GDP-L-fucose = NADPH + GDP-4-dehydro-6-deoxy-D-mannose ( Fructose and Mannose metabolism )

Organism: Homo sapiens
Source: INOH (Pathway Commons 12) MI0035692

Steps:

Step 1: Oxidation/reduction
Reaction: GDP-L-fucose + NADP+ <=> GDP-4-dehydro-6-deoxy-D-mannose + NADPH
Location: cell
Catalyst: TSTA3 (GFUS)
Where:
  GDP-4-dehydro-6-deoxy-D-mannose = GDP-4-dehydro-6-deoxy-alpha-D-mannose

Members (1): GFUS